Reaction: L-tyrosine:tRNA(Tyr) ligase (AMP-forming)
KEGG reaction R02918

Equation
ATP + L-Tyrosine + tRNA(Tyr) <=> AMP + Diphosphate + L-Tyrosyl-tRNA(Tyr)

Compounds
* ATP (C00002, C10H16N5O13P3)
* Diphosphate (C00013, H4P2O7)
* AMP (C00020, C10H14N5O7P)
* L-Tyrosine (C00082, C9H11NO3)
* tRNA(Tyr) (C00787)
* L-Tyrosyl-tRNA(Tyr) (C02839, C24H30N6O12PR(C5H8O6PR)n)

Substrate-product pairs
* tRNA(Tyr) / L-Tyrosyl-tRNA(Tyr) (RC00055)
* L-Tyrosine / L-Tyrosyl-tRNA(Tyr) (RC00523)

Pathways
* Aminoacyl-tRNA biosynthesis (map00970)

Enzymes
* tyrosine---tRNA ligase (EC 6.1.1.1)

Orthologs
* tyrosyl-tRNA synthetase (YARS, tyrS, K01866): human YARS2, YARS1; budding yeast TYS1, MSY1; Arabidopsis AT1G28350, AT2G33840, EMB2768; E. coli tyrS

Cross-references
* RHEA: 10223
